Rivastigmine (JAN/USP/INN)
KEGG drug D03822
Also called: Exelon (TN); Prometax (TN)

[Properties]
Formula: C14H22N2O2
Exact mass: 250.1681
Mol weight: 250.34

[Efficacy]
Dementia therapeutic agent, Acetylcholinesterase inhibitor

[Diseases]
Alzheimer's disease

[Targets]
ACHE
BCHE

[Pathways of the targets]
Glycerophospholipid metabolism (hsa00564)
Cholinergic synapse (hsa04725)

[Class]
Neuropsychiatric agent
DG01595  Cholinesterase inhibitor
DG01593  Acetylcholinesterase inhibitor
DG01594  Butyrylcholinesterase inhibitor
DG01968  Antidementia agent

[Classification]
Anatomical Therapeutic Chemical (ATC) classification > N NERVOUS SYSTEM > N06 PSYCHOANALEPTICS > N06D ANTI-DEMENTIA DRUGS > N06DA Anticholinesterases > N06DA03 Rivastigmine
USP drug classification > Antidementia Agents > Cholinesterase Inhibitors > Rivastigmine
Therapeutic category of drugs in Japan > 1  Agents affecting nervous system and sensory organs > 11  Agents affecting central nervous system > 119  Miscellaneous > 1190  Miscellaneous
Drug groups > Neuropsychiatric agent > DG01595  Cholinesterase inhibitor > DG01593  Acetylcholinesterase inhibitor > DG00984  Rivastigmine
Drug groups > Neuropsychiatric agent > DG01595  Cholinesterase inhibitor > DG01594  Butyrylcholinesterase inhibitor > DG00984  Rivastigmine
Drug groups > Neuropsychiatric agent > DG01968  Antidementia agent > DG00984  Rivastigmine
Drug classes > Neuropsychiatric agent > DG01968  Antidementia agent
Target-based classification of drugs > Enzymes > Hydrolases (EC3) > Carboxylic-ester hydrolases > ACHE
Target-based classification of drugs > Enzymes > Hydrolases (EC3) > Carboxylic-ester hydrolases > BCHE
New drug approvals in Europe [br08329.html] > European public assessment reports (EPAR) authorised medicine
New drug approvals in Japan [br08318.html] > Drugs with new active ingredients

[Comment]
Physostigmine derivative
Same as: C11766
Therapeutic category: 1190
ATC code: N06DA03
Chemical structure group: DG00984
Product (DG00984): D03822<JP/US> D02558<US>

[Cross-references]
CAS: 123441-03-2
PubChem: 17397908
LigandBox: D03822
NIKKAJI: J982.502I
